Pathway figure: G-protein coupled receptor, PI3K and Rho signaling pathways regulate the cascades of Tau and amyloidB in Alzheimer’s disease
Paper: G-protein coupled receptor, PI3K and Rho signaling pathways regulate the cascades of Tau and amyloid-β in Alzheimer’s disease. Smita Eknath Desale, et al. Mol Biomed. 2021 Dec;2:17. PMC8607389, F2
Text mining of the figure suggests these Homo sapiens genes: TREM2, GRB2, SOS1, DOK3, APOE, SYK, MTOR, PTEN, VAV3, VAV2, LAT, CDC42
Text mining of the figure suggests these Mus musculus genes: Trem2, ras, Ad, tm, Grb2, Sos1, Dok3, Apoe, Syk, Mtor, Pten, Vav3, Vav2, Lat, Cdc42

Caption: PI3K/Akt signaling-mediated by TREM2. DAP12-mediated TREM2 signaling have been discussed in the figure. The possible ligands with respect to Alzheimer’s disease for TREM2 are lipids, APOE as well as amyloid-β. In the physiological condition, upon tyrosine phosphorylation of DAP12 ITAM leads to recruitment of Syk kinase along with the GRB/SOS1 and DOK3, which activates downstream signaling pathways of ERK, PLC-γ, PI3K/Akt as well as Vav. The activation of PLC-γ induces inflammatory cytokine response via DAG stimulation and anti-inflammatory cytokine response along with cell rearrangement and phagocytosis via elevating Ca2+response in the cell through IP3 activation. The main survival pathway of cell PI3K/Akt primarily activates mTOR pathway and Foxo that inhibit autophagy and induce cell survival, inhibits GSK-3β that eventually reduce Tau phosphorylation in Alzheimer’s disease and suppress IKK, which is involved in the inflammatory response. PI3K activation increase formation of PI 3,4,5-P3, an important phosphoinositide in the process of phagocytosis and migration. Syk recruitment activates Vav2/3 molecule via LAT phosphorylation, which induces actin cytoskeleton polymerization important for chemotaxis, migration, and phagocytosis. TREM2 is one of the disease-linked genes in Alzheimer’s disease, the AD-related variant generally present in Ig-like extracellular domain of the receptor, which includes R47H, R62H, D87N, T96K
